scoparone
Mus musculus, Comparative Toxicogenomics Database, MeSH C018145

Scoparone results in increased expression of mRNA:
- Dct, Tyr, Tyrp1 (PMID 17049123)

Interactions in context:
- scoparone inhibits the reaction [[lipopolysaccharide, Escherichia coli O111 B4 co-treated with Galactose] results in increased expression of IFNB1 protein] (PMID 23535186)
- scoparone inhibits the reaction [[Galactose co-treated with lipopolysaccharide, Escherichia coli O111 B4] results in increased expression of IL6 protein] (PMID 23535186)
- scoparone inhibits the reaction [[lipopolysaccharide, Escherichia coli O111 B4 co-treated with Galactose] results in increased phosphorylation of IRF3 protein] (PMID 23535186)
- scoparone inhibits the reaction [[Galactose co-treated with lipopolysaccharide, Escherichia coli O111 B4] affects the localization of and results in increased expression of JUN protein modified form] (PMID 23535186)
- scoparone inhibits the reaction [[Galactose co-treated with lipopolysaccharide, Escherichia coli O111 B4] results in increased expression of MYD88 protein] (PMID 23535186)
- scoparone inhibits the reaction [[Galactose co-treated with lipopolysaccharide, Escherichia coli O111 B4] affects the localization of and results in increased expression of RELA protein] (PMID 23535186)
- scoparone inhibits the reaction [[Galactose co-treated with lipopolysaccharide, Escherichia coli O111 B4] results in increased expression of TICAM1 protein] (PMID 23535186)
- scoparone inhibits the reaction [[Galactose co-treated with lipopolysaccharide, Escherichia coli O111 B4] results in increased expression of TLR4 protein] (PMID 23535186)
- scoparone inhibits the reaction [[Galactose co-treated with lipopolysaccharide, Escherichia coli O111 B4] results in increased expression of TNF protein] (PMID 23535186)
- N-(2-(4-bromocinnamylamino)ethyl)-5-isoquinolinesulfonamide inhibits the reaction [scoparone results in increased expression of TYR protein] (PMID 17049123)
- scoparone results in increased expression of and results in increased activity of TYR protein (PMID 17049123)

Effects on cell and tissue processes:
- scoparone inhibits the reaction [[Galactose co-treated with lipopolysaccharide, Escherichia coli O111 B4] affects I-kappaB kinase/NF-kappaB signaling] (PMID 23535186)
- scoparone inhibits the reaction [[Galactose co-treated with lipopolysaccharide, Escherichia coli O111 B4] affects MyD88-dependent toll-like receptor signaling pathway], in Liver (PMID 23535186)
- scoparone inhibits the reaction [[Galactose co-treated with lipopolysaccharide, Escherichia coli O111 B4] affects p38MAPK cascade] (PMID 23535186)
- scoparone inhibits the reaction [[lipopolysaccharide, Escherichia coli O111 B4 co-treated with Galactose] affects positive regulation of interferon-beta production] (PMID 23535186)
- scoparone inhibits the reaction [[Galactose co-treated with lipopolysaccharide, Escherichia coli O111 B4] affects positive regulation of interleukin-6 production], in Serum (PMID 23535186)
- scoparone inhibits the reaction [[Galactose co-treated with lipopolysaccharide, Escherichia coli O111 B4] affects positive regulation of tumor necrosis factor production], in Serum (PMID 23535186)
- scoparone inhibits the reaction [[Galactose co-treated with lipopolysaccharide, Escherichia coli O111 B4] affects regulation of JUN kinase activity] (PMID 23535186)
- scoparone affects tolerance induction to lipopolysaccharide, in Liver (PMID 23535186)
- scoparone inhibits the reaction [[Galactose co-treated with lipopolysaccharide, Escherichia coli O111 B4] affects TRIF-dependent toll-like receptor signaling pathway], in Liver (PMID 23535186)
